EC 3.1.3.11: fructose-bisphosphatase (BRENDA) (part 13 of 17)

Protein in Bacillus methanolicus: I3DTM3, glpXP (Q6TV42) (I3DTM3: chromosome-encoded isoform; i.e. MGA3; glpXP (Q6TV42): plasmid-encoded isoform) [Stolzenberger 2013]
Substrates and products in Bacillus methanolicus: D-fructose 1,6-bisphosphate + H2O -> D-fructose 6-phosphate + phosphate [Stolzenberger 2013]; the chromosome-encoded isoform is the major fructose 1,6-bisphosphatase of Bacillus methanolicus [Stolzenberger 2013]
Metals and ions in Bacillus methanolicus: KCl (100 mM, 20% increase in activity) [Stolzenberger 2013]; Mn2+ (activation) [Stolzenberger 2013]; no significant activation: Co2+, Ni2+, Cu2+, Zn2+, Fe2+, and Ca2+ [Stolzenberger 2013]
Inhibitors (-) in Bacillus methanolicus: ADP (33% inhibition; 38% inhibition) [Stolzenberger 2013]; ATP (50% inhibition; 56% inhibition) [Stolzenberger 2013]; D-fructose 1,6-bisphosphate [Stolzenberger 2013]; EDTA (at an equimolar concentration to the bivalent metal ions, almost complete loss of activity; at an equimolar concentration to the bivalent metal ions, almost complete loss of activity) [Stolzenberger 2013]; Li+ (1 mM, 50% residual activity; 1 mM, 50% residual activity) [Stolzenberger 2013]; not inhibitory: AMP, phosphoenolpyruvate, D-fructose 1-phosphate, D-fructose 6-phosphate, and D-fructose 2,6-bisphosphate up to 5 mM; not inhibitory: AMP, phosphoenolpyruvate, D-fructose 1-phosphate, D-fructose 6-phosphate, and D-fructose 2,6-bisphosphate up to 5 mM [Stolzenberger 2013]
Ki in Bacillus methanolicus: 3.5 mM for D-fructose 1,6-bisphosphate (pH 7.7, 50°C) [Stolzenberger 2013]
KM in Bacillus methanolicus: 0.014 mM for D-fructose 1,6-bisphosphate (pH 7.7, 50°) [Stolzenberger 2013]; 0.44 mM for D-fructose 1,6-bisphosphate (pH 7.7, 50°) [Stolzenberger 2013]
kcat in Bacillus methanolicus: 1.2 s-1 for D-fructose 1,6-bisphosphate (pH 7.7, 50°) [Stolzenberger 2013]; 3.9 s-1 for D-fructose 1,6-bisphosphate (pH 7.7, 50°) [Stolzenberger 2013]
kcat/KM in Bacillus methanolicus: 8.8 mM-1 s-1 for D-fructose 1,6-bisphosphate (pH 7.7, 50°) [Stolzenberger 2013]; 86.3 mM-1 s-1 for D-fructose 1,6-bisphosphate (pH 7.7, 50°) [Stolzenberger 2013]
Function in Bacillus methanolicus: physiological function (a fructose bisphosphatase-negative Corynebacterium glutamicum mutant can be phenotypically complemented with both the chromosome-encoded and the plasmid-encoded isoforms from Bacillus methanolicus) [Stolzenberger 2013]
Subunits in Bacillus methanolicus: tetramer (4 * 33132, calculated) [Stolzenberger 2013]; tetramer (4 * 35145, calculated) [Stolzenberger 2013]
Molecular weight in Bacillus methanolicus: 33132 Da (4 * 33132, calculated) [Stolzenberger 2013]; 35145 Da (4 * 35145, calculated) [Stolzenberger 2013]; 135000 Da (gel filtration) [Stolzenberger 2013]; 142000 Da (gel filtration) [Stolzenberger 2013]
pH optimum in Bacillus methanolicus: 8.5-9 [Stolzenberger 2013]
pH range in Bacillus methanolicus: 7-10 [Stolzenberger 2013]
Thermal stability in Bacillus methanolicus: 60 °C (stable up to) [Stolzenberger 2013]
Cloning in Bacillus methanolicus: expression in Escherichia coli, Bacillus methanolicus MGA3 [Stolzenberger 2013]
Application in Bacillus methanolicus: synthesis (the substrate for the sedoheptulose 1,7-bisphosphatase reaction, sedoheptulose 1,7-bisphosphate, can be synthesized in vitro by using both the chromosomal-encoded or the plasmid-encoded fructose 1,6-bisphosphate aldolase proteins from Bacillus methanolicus) [Stolzenberger 2013]; synthesis (the substrate for the sedoheptulose 1,7-bisphosphatase reaction, sedoheptulose 1,7-bisphosphate, can be synthesized in vitro by using both the chromosomal-encoded or theplasmid-encoded fructose 1,6-bisphosphate aldolase proteins from Bacillus methanolicus) [Stolzenberger 2013]
Names used in Bacillus methanolicus: GlpXp [Stolzenberger 2013]

Protein in Sulfurisphaera tokodaii: studied in [Nishimasu 2004]; fbp (F9VMT6) [Fushinobu 2011, Hou 2014]
Substrates and products in Sulfurisphaera tokodaii: D-fructose 1,6-bisphosphate + H2O <=> D-fructose 6-phosphate + phosphate (the bifunctional enzyme also shows activity of EC 4.1.2.13. The crystal structures of the enzyme in the two forms reveals that it achieves its bifunctionality by transforming its active-site architecture, through the toggle switch-like motions of the three mobile loop regions) [Fushinobu 2011]
Metals and ions in Sulfurisphaera tokodaii: Mg2+ (absolute requirement for divalent cation, fulfilled by Mg2+, Zn2+, Mn2+, maximum activity at 5 mM. Four molecules per homooctamer, crystallization data) [Nishimasu 2004]; Mn2+ (absolute requirement for divalent cation, fulfilled by Mg2+, Zn2+, Mn2+, both Zn2+ and Mn2+ are inhibitory above 3 mM) [Nishimasu 2004]; Zn2+ (absolute requirement for divalent cation, fulfilled by Mg2+, Zn2+, Mn2+, both Zn2+ and Mn2+ are inhibitory above 3 mM) [Nishimasu 2004]
Inhibitors (-) in Sulfurisphaera tokodaii: Mn2+ (inhibitory above 3 mM) [Nishimasu 2004]; Zn2+ (inhibitory above 3 mM) [Nishimasu 2004]
KM in Sulfurisphaera tokodaii: 0.027 mM for D-fructose 1,6-bisphosphate (pH 7.8, 48°C, mutant enzyme Y229F) [Fushinobu 2011]; 0.027 mM for D-fructose 1,6-bisphosphate (pH 7.8, 48°C, wild-type enzyme) [Fushinobu 2011]; 0.036 mM for D-fructose 1,6-bisphosphate (pH 7.8, 48°C, mutant enzyme Y348F) [Fushinobu 2011]
kcat in Sulfurisphaera tokodaii: 0.26 s-1 for D-fructose 1,6-bisphosphate (pH 7.8, 48°C, mutant enzyme Y348F) [Fushinobu 2011]; 0.62 s-1 for D-fructose 1,6-bisphosphate (pH 7.8, 48°C, wild-type enzyme) [Fushinobu 2011]; 0.66 s-1 for D-fructose 1,6-bisphosphate (pH 7.8, 48°C, mutant enzyme Y229F) [Fushinobu 2011]
kcat/KM in Sulfurisphaera tokodaii: 7.2 mM-1 s-1 for D-fructose 1,6-bisphosphate (pH 7.8, 48°C, mutant enzyme Y348F) [Fushinobu 2011]; 23 mM-1 s-1 for D-fructose 1,6-bisphosphate (pH 7.8, 48°C, wild-type enzyme) [Fushinobu 2011]; 25 mM-1 s-1 for D-fructose 1,6-bisphosphate (pH 7.8, 48°C, mutant enzyme Y229F) [Fushinobu 2011]
Variants in Sulfurisphaera tokodaii: Y229F (the kcat/Km-value of the bifunctional enzyme (EC 3.1.3.11/EC 4.1.2.13) for D-fructose 1,6-bisphosphate is 1.1fold higher than the wild-type value, no fructose-bisphosphate aldolase activity) [Fushinobu 2011]; Y348F (the kcat/Km-value of the bifunctional enzyme (EC 3.1.3.11/EC 4.1.2.13) for D-fructose 1,6-bisphosphate is 3.5fold lower than the wild-type value, the kcat/Km-value for the fructose-bisphosphate aldolase reaction of the bifunctional enzyme (EC 3.1.3.11/EC 4.1.2.13) in the anabolic direction is 16fold lower than wild-type value) [Fushinobu 2011]
Subunits in Sulfurisphaera tokodaii: octamer (crystallization data) [Nishimasu 2004]
pH optimum in Sulfurisphaera tokodaii: 8 [Nishimasu 2004]; 7.8 (assay at) [Fushinobu 2011]
Temperature optimum in Sulfurisphaera tokodaii: 100 °C (and above, highly thermophilic enzyme) [Nishimasu 2004]; 48 °C (assay at) [Fushinobu 2011]
Crystal structure in Sulfurisphaera tokodaii: structure contains an unhydrolized substrate molecule in open-keto form, and four hexacoordinated magnesium ions [Nishimasu 2004]
Names used in Sulfurisphaera tokodaii: FBP aldolase/phosphatase (bifunctional enzyme EC 3.1.3.11/EC 4.1.2.13) [Fushinobu 2011]; FBPA/P (bifunctional enzyme EC 3.1.3.11/EC 4.1.2.13) [Fushinobu 2011]; fructose-1,6-bisphosphate aldolase/phosphatase (bifunctional enzyme EC 3.1.3.11/EC 4.1.2.13) [Fushinobu 2011]; STK_03180 (locus name. The bifunctional enzyme also shows activity of EC 4.1.2.13) [Fushinobu 2011]; FBPA/P [Hou 2014]; fructose-1,6-bisphosphate aldolase/phosphatase [Hou 2014]

Protein in Salmonella enterica: studied in [Dougherty 2006]
Substrates and products in Salmonella enterica: D-fructose 1,6-bisphosphate + H2O -> D-fructose 6-phosphate + phosphate [Dougherty 2006]
Inhibitors (-) in Salmonella enterica: aminoimidazole carboxamide ribotide (inhibition of fructose-1,6-bisphosphatase by aminoimidazole carboxamide ribotide prevents growth of Salmonella enterica purH mutants on glycerol) [Dougherty 2006]; AMP [Dougherty 2006]
Ki in Salmonella enterica: 0.0013 mM for AMP (wild-type enzyme, competitive dissociation constant Kic) [Dougherty 2006]; 0.00414 mM for AMP (wild-type enzym, uncompetitive dissociation constant Kiu) [Dougherty 2006]; 0.0373 mM for aminoimidazole carboxamide ribotide (wild-type enzyme, competitive dissociation constant Kic) [Dougherty 2006]; 0.155 mM for AMP (mutant enzyme T19I, competitive dissociation constant Kic) [Dougherty 2006]; 0.165 mM for aminoimidazole carboxamide ribotide (wild-type enzym, uncompetitive dissociation constant Kiu) [Dougherty 2006]; 0.404 mM for AMP (mutant enzyme T19I, uncompetitive dissociation constant Kiu) [Dougherty 2006]; 0.657 mM for AMP (mutant enzyme G20S, uncompetitive dissociation constant Kiu) [Dougherty 2006]; 1.16 mM for aminoimidazole carboxamide ribotide (mutant enzyme T23I, competitive dissociation constant Kic) [Dougherty 2006]; 1.35 mM for AMP (mutant enzyme G20S, competitive dissociation constant Kic) [Dougherty 2006]; 1.45 mM for AMP (mutant enzyme T23I, competitive dissociation constant Kic) [Dougherty 2006]; 1.7 mM for aminoimidazole carboxamide ribotide (mutant enzyme T19I, competitive dissociation constant Kic) [Dougherty 2006]; 2.16 mM for aminoimidazole carboxamide ribotide (mutant enzyme G20S, competitive dissociation constant Kic) [Dougherty 2006]; 3.8 mM for aminoimidazole carboxamide ribotide (mutant enzyme T23I, uncompetitive dissociation constant Kiu) [Dougherty 2006]; 4.61 mM for aminoimidazole carboxamide ribotide (mutant enzyme G20S, uncompetitive dissociation constant Kiu) [Dougherty 2006]; 6.12 mM for AMP (mutant enzyme T23I, uncompetitive dissociation constant Kiu) [Dougherty 2006]; 6.32 mM for aminoimidazole carboxamide ribotide (mutant enzyme T19I, uncompetitive dissociation constant Kiu) [Dougherty 2006]
KM in Salmonella enterica: 0.0085 mM for D-fructose 1,6-bisphosphate (pH 7.5, mutant enzyme T23I) [Dougherty 2006]; 0.0095 mM for D-fructose 1,6-bisphosphate (pH 7.5, mutant enzyme T19I) [Dougherty 2006]; 0.0108 mM for D-fructose 1,6-bisphosphate (pH 7.5, wild-type enzyme) [Dougherty 2006]; 0.0201 mM for D-fructose 1,6-bisphosphate (pH 7.5, mutant enzyme G20D) [Dougherty 2006]
kcat in Salmonella enterica: 15 s-1 for D-fructose 1,6-bisphosphate (pH 7.5, mutant enzyme G20D) [Dougherty 2006]; 20.4 s-1 for D-fructose 1,6-bisphosphate (pH 7.5, mutant enzyme T23I) [Dougherty 2006]; 24.3 s-1 for D-fructose 1,6-bisphosphate (pH 7.5, wild-type enzyme) [Dougherty 2006]; 26.8 s-1 for D-fructose 1,6-bisphosphate (pH 7.5, mutant enzyme T19I) [Dougherty 2006]
Variants in Salmonella enterica: G20D (kcat for fructose 1,6-bisphosphate is 1.62fold lower than wild-type enzyme, Km-value for fructose 1,6-diphosphate is 1.86fold higherr than wild-type enzyme) [Dougherty 2006]; T23I (kcat for fructose 1,6-bisphosphate is 1.2fold lower than wild-type enzyme, Km-value for fructose 1,6-diphosphate is 1.3fold lower than wild-type enzyme) [Dougherty 2006]; T91I (kcat for fructose 1,6-bisphosphate is 1.1fold higher than wild-type enzyme, Km-value for fructose 1,6-diphosphate is 1.14fold lower than wild-type enzyme) [Dougherty 2006]

Protein in Lactobacillus delbrueckii subsp. lactis: studied in [Dai 2009]
Substrates and products in Lactobacillus delbrueckii subsp. lactis: beta-D-glucose 1,6-bisphosphate + H2O -> D-glucose 6-phosphate + phosphate [Dai 2009]
Metals and ions in Lactobacillus delbrueckii subsp. lactis: Mg2+ (required) [Dai 2009]
KM in Lactobacillus delbrueckii subsp. lactis: 0.0048 mM for beta-D-glucose 1,6-bisphosphate (mutant enzyme T16P, in 50 mM K+HEPES pH 7.0 at 25°C) [Dai 2009]; 0.031 mM for beta-D-glucose 1,6-bisphosphate (wild type enzyme, in 50 mM K+HEPES pH 7.0 at 25°C) [Dai 2009]; 0.041 mM for beta-D-glucose 1,6-bisphosphate (mutant enzyme H20A, in 50 mM K+HEPES pH 7.0 at 25°C) [Dai 2009]; 0.045 mM for beta-D-glucose 1,6-bisphosphate (mutant enzyme H20Q, in 50 mM K+HEPES pH 7.0 at 25°C) [Dai 2009]; 0.066 mM for beta-D-glucose 1,6-bisphosphate (mutant enzyme K76A, in 50 mM K+HEPES pH 7.0 at 25°C) [Dai 2009]; 0.17 mM for beta-D-glucose 1,6-bisphosphate (mutant enzyme H20N, in 50 mM K+HEPES pH 7.0 at 25°C) [Dai 2009]
kcat in Lactobacillus delbrueckii subsp. lactis: 0.026 s-1 for beta-D-glucose 1,6-bisphosphate (mutant enzyme H20A, in 50 mM K+HEPES pH 7.0 at 25°C) [Dai 2009]; 0.026 s-1 for beta-D-glucose 1,6-bisphosphate (mutant enzyme T16P, in 50 mM K+HEPES pH 7.0 at 25°C) [Dai 2009]; 0.62 s-1 for beta-D-glucose 1,6-bisphosphate (mutant enzyme H20N, in 50 mM K+HEPES pH 7.0 at 25°C) [Dai 2009]; 1.56 s-1 for beta-D-glucose 1,6-bisphosphate (mutant enzyme K76A, in 50 mM K+HEPES pH 7.0 at 25°C) [Dai 2009]; 21.9 s-1 for beta-D-glucose 1,6-bisphosphate (mutant enzyme H20Q, in 50 mM K+HEPES pH 7.0 at 25°C) [Dai 2009]; 175 s-1 for beta-D-glucose 1,6-bisphosphate (wild type enzyme, in 50 mM K+HEPES pH 7.0 at 25°C) [Dai 2009]
kcat/KM in Lactobacillus delbrueckii subsp. lactis: 0.6 mM-1 s-1 for beta-D-glucose 1,6-bisphosphate (mutant enzyme H20A, in 50 mM K+HEPES pH 7.0 at 25°C) [Dai 2009]; 4 mM-1 s-1 for beta-D-glucose 1,6-bisphosphate (mutant enzyme H20N, in 50 mM K+HEPES pH 7.0 at 25°C) [Dai 2009]; 5 mM-1 s-1 for beta-D-glucose 1,6-bisphosphate (mutant enzyme T16P, in 50 mM K+HEPES pH 7.0 at 25°C) [Dai 2009]; 20 mM-1 s-1 for beta-D-glucose 1,6-bisphosphate (mutant enzyme K76A, in 50 mM K+HEPES pH 7.0 at 25°C) [Dai 2009]; 500 mM-1 s-1 for beta-D-glucose 1,6-bisphosphate (mutant enzyme H20Q, in 50 mM K+HEPES pH 7.0 at 25°C) [Dai 2009]; 6000 mM-1 s-1 for beta-D-glucose 1,6-bisphosphate (wild type enzyme, in 50 mM K+HEPES pH 7.0 at 25°C) [Dai 2009]
Variants in Lactobacillus delbrueckii subsp. lactis: D10C (inactive) [Dai 2009]; D10N (inactive) [Dai 2009]; D10S (inactive) [Dai 2009]; H20A (the mutant shows reduced activity compared to the wild type enzyme) [Dai 2009]; H20N (the mutant shows reduced activity compared to the wild type enzyme) [Dai 2009]; H20Q (the mutant shows reduced activity compared to the wild type enzyme) [Dai 2009]; K76A (the mutant shows reduced activity compared to the wild type enzyme) [Dai 2009]; T16P (the mutant shows reduced activity compared to the wild type enzyme) [Dai 2009]
Crystal structure in Lactobacillus delbrueckii subsp. lactis: T16P mutant, hanging drop vapor diffusion method, using 25% (w/v) PEG, 0.2 M NaCl, and 100 mM bis-Tris (pH 6.0) [Dai 2009]
Names used in Lactobacillus delbrueckii subsp. lactis: beta-PGM [Dai 2009]

Protein in Hominoidea: studied in [Tsukada 2010]
Substrates and products in Hominoidea: D-fructose 1,6-bisphosphate + H2O -> D-fructose 6-phosphate + phosphate [Tsukada 2010]
Inhibitors (-) in Hominoidea: 4-[[(2R,4S)-4-(3-chlorophenyl)-2-oxido-1,3,2-dioxaphosphinan-2-yl]methoxy]-6,7-dimethyl-8H-indeno[1,2-d][1,3]thiazole [Tsukada 2010]; 4-[[(2R,4S)-4-(3-methoxyphenyl)-2-oxido-1,3,2-dioxaphosphinan-2-yl]methoxy]-6,7-dimethyl-8H-indeno[1,2-d][1,3]thiazole [Tsukada 2010]; 4-[[(2R,4S)-4-(4-chlorophenyl)-2-oxido-1,3,2-dioxaphosphinan-2-yl]methoxy]-6,7-dimethyl-8H-indeno[1,2-d][1,3]thiazole [Tsukada 2010]; 4-[[(2S,4S)-4-(3-chlorophenyl)-2-oxido-1,3,2-dioxaphosphinan-2-yl]methoxy]-6,7-dimethyl-8H-indeno[1,2-d][1,3]thiazole [Tsukada 2010]; 4-[[(2S,4S)-4-(3-methoxyphenyl)-2-oxido-1,3,2-dioxaphosphinan-2-yl]methoxy]-6,7-dimethyl-8H-indeno[1,2-d][1,3]thiazole [Tsukada 2010]; 4-[[(2S,4S)-4-(4-chlorophenyl)-2-oxido-1,3,2-dioxaphosphinan-2-yl]methoxy]-6,7-dimethyl-8H-indeno[1,2-d][1,3]thiazole [Tsukada 2010]; 6,7-dimethyl-4-[[(2R,4S)-2-oxido-4-(pyridin-2-yl)-1,3,2-dioxaphosphinan-2-yl]methoxy]-8H-indeno[1,2-d][1,3]thiazole [Tsukada 2010]; 6,7-dimethyl-4-[[(2R,4S)-2-oxido-4-(pyridin-3-yl)-1,3,2-dioxaphosphinan-2-yl]methoxy]-8H-indeno[1,2-d][1,3]thiazole [Tsukada 2010]; 6,7-dimethyl-4-[[(2R,4S)-2-oxido-4-(pyridin-4-yl)-1,3,2-dioxaphosphinan-2-yl]methoxy]-8H-indeno[1,2-d][1,3]thiazole [Tsukada 2010]; 6,7-dimethyl-4-[[(2R,4S)-4-(2-methylpyridin-3-yl)-2-oxido-1,3,2-dioxaphosphinan-2-yl]methoxy]-8H-indeno[1,2-d][1,3]thiazole [Tsukada 2010]; 6,7-dimethyl-4-[[(2R,4S)-4-(6-methylpyridin-3-yl)-2-oxido-1,3,2-dioxaphosphinan-2-yl]methoxy]-8H-indeno[1,2-d][1,3]thiazole [Tsukada 2010]; ethyl (2S,6S)-4-[[(6,7-dimethyl-8H-indeno[1,2-d][1,3]thiazol-4-yl)oxy]methyl]-2,6-dimethyl-7-oxo-8-oxa-3,5-diaza-4-phosphadecan-1-oate 4-oxide [Tsukada 2010]
IC50 in Hominoidea: 0.004 mM for 6,7-dimethyl-4-[[(2R,4S)-4-(2-methylpyridin-3-yl)-2-oxido-1,3,2-dioxaphosphinan-2-yl]methoxy]-8H-indeno[1,2-d][1,3]thiazole (shows weak CYP3A4 inhibitor potency) [Tsukada 2010]; 0.0068 mM for ethyl (2S,6S)-4-[[(6,7-dimethyl-8H-indeno[1,2-d][1,3]thiazol-4-yl)oxy]methyl]-2,6-dimethyl-7-oxo-8-oxa-3,5-diaza-4-phosphadecan-1-oate 4-oxide [Tsukada 2010]; 0.0088 mM for 6,7-dimethyl-4-[[(2R,4S)-2-oxido-4-(pyridin-3-yl)-1,3,2-dioxaphosphinan-2-yl]methoxy]-8H-indeno[1,2-d][1,3]thiazole [Tsukada 2010]; 0.011 mM for 6,7-dimethyl-4-[[(2R,4S)-4-(2-methylpyridin-3-yl)-2-oxido-1,3,2-dioxaphosphinan-2-yl]methoxy]-8H-indeno[1,2-d][1,3]thiazole [Tsukada 2010]; 0.015 mM for 4-[[(2R,4S)-4-(3-chlorophenyl)-2-oxido-1,3,2-dioxaphosphinan-2-yl]methoxy]-6,7-dimethyl-8H-indeno[1,2-d][1,3]thiazole [Tsukada 2010]; 0.022 mM for 6,7-dimethyl-4-[[(2R,4S)-2-oxido-4-(pyridin-2-yl)-1,3,2-dioxaphosphinan-2-yl]methoxy]-8H-indeno[1,2-d][1,3]thiazole [Tsukada 2010]; 0.041 mM for 6,7-dimethyl-4-[[(2R,4S)-2-oxido-4-(pyridin-4-yl)-1,3,2-dioxaphosphinan-2-yl]methoxy]-8H-indeno[1,2-d][1,3]thiazole [Tsukada 2010]; 0.066 mM for 4-[[(2R,4S)-4-(4-chlorophenyl)-2-oxido-1,3,2-dioxaphosphinan-2-yl]methoxy]-6,7-dimethyl-8H-indeno[1,2-d][1,3]thiazole [Tsukada 2010]; 0.1 mM for 4-[[(2S,4S)-4-(3-chlorophenyl)-2-oxido-1,3,2-dioxaphosphinan-2-yl]methoxy]-6,7-dimethyl-8H-indeno[1,2-d][1,3]thiazole (value above) [Tsukada 2010]; 0.1 mM for 4-[[(2S,4S)-4-(4-chlorophenyl)-2-oxido-1,3,2-dioxaphosphinan-2-yl]methoxy]-6,7-dimethyl-8H-indeno[1,2-d][1,3]thiazole (value above) [Tsukada 2010]; 0.1 mM for 4-[[(2R,4S)-4-(3-methoxyphenyl)-2-oxido-1,3,2-dioxaphosphinan-2-yl]methoxy]-6,7-dimethyl-8H-indeno[1,2-d][1,3]thiazole (value above) [Tsukada 2010]; 0.1 mM for 4-[[(2S,4S)-4-(3-methoxyphenyl)-2-oxido-1,3,2-dioxaphosphinan-2-yl]methoxy]-6,7-dimethyl-8H-indeno[1,2-d][1,3]thiazole (value above) [Tsukada 2010]; 0.1 mM for 6,7-dimethyl-4-[[(2R,4S)-4-(6-methylpyridin-3-yl)-2-oxido-1,3,2-dioxaphosphinan-2-yl]methoxy]-8H-indeno[1,2-d][1,3]thiazole (value above) [Tsukada 2010]
Source tissue in Hominoidea: hepatocyte [Tsukada 2010]
Names used in Hominoidea: FBPase [Tsukada 2010]; fructose 1,6-bisphosphatase (muscle isoenzyme) [Tsukada 2010]

Protein in Bacillus subtilis: studied in [Fujita 1979]
Natural substrates and products in Bacillus subtilis: D-fructose 1,6-diphosphate + H2O -> ? (constitutive enzyme) [Fujita 1979]
Substrates and products in Bacillus subtilis: D-fructose 1,6-diphosphate + H2O -> D-fructose 6-phosphate + phosphate [Fujita 1979]
Metals and ions in Bacillus subtilis: Mn2+ (irreversible inactivation in absence of Mn2+) [Fujita 1979]
Activators (+) in Bacillus subtilis: NH4+ (activates) [Fujita 1979]; phosphoenolpyruvate (activates) [Fujita 1979]
Inhibitors (-) in Bacillus subtilis: ADP [Fujita 1979]; AMP [Fujita 1979]; ATP [Fujita 1979]; CDP [Fujita 1979]; CTP [Fujita 1979]; dAMP [Fujita 1979]; denatured DNA [Fujita 1979]; diphosphate [Fujita 1979]; EDTA (Na2EDTA) [Fujita 1979]; FAD [Fujita 1979]; GDP [Fujita 1979]; GTP [Fujita 1979]; NAD+ [Fujita 1979]; phosphate [Fujita 1979]; RNA [Fujita 1979]; UDP [Fujita 1979]; UTP [Fujita 1979]
KM in Bacillus subtilis: 0.006 mM for fructose 1,6-diphosphate (without phosphoenolpyruvate) [Fujita 1979]; 0.013 mM for fructose 1,6-diphosphate (in presence of 0.01 mM phosphoenolpyruvate) [Fujita 1979]
Subunits in Bacillus subtilis: x * 72000, SDS-PAGE [Fujita 1979]
Molecular weight in Bacillus subtilis: 72000 Da (x * 72000, SDS-PAGE) [Fujita 1979]; 380000 Da (sucrose density gradient centrifugation) [Fujita 1979]
pH optimum in Bacillus subtilis: 8 [Fujita 1979]

Protein in Triticum aestivum: wheat [Reichert 2003]; studied in [Tang 2000]
Natural substrates and products in Triticum aestivum: D-fructose 1,6-bisphosphate + H2O -> D-fructose 6-phosphate + phosphate (the enzyme plays a key role in the Calvin cycle) [Tang 2000]
Substrates and products in Triticum aestivum: D-fructose 1,6-bisphosphate + H2O -> D-fructose 6-phosphate + phosphate [Tang 2000]
Metals and ions in Triticum aestivum: Ca2+ (at low concentrations) [Tang 2000]; dithiothreitol (the recombinant enzyme is activated) [Tang 2000]; Li+ (0.05-0.2 M, 20% activation in presence of 10 mM Mg2+) [Tang 2000]; Mg2+ (required) [Tang 2000]; Na+ (0.05-0.5 M, 20% activation in presence of 10 mM Mg2+) [Tang 2000]; Zn2+ (at low concentrations) [Tang 2000]
Activators (+) in Triticum aestivum: guanidine hydrochloride (at low concentrations) [Tang 2000]; Urea (at concentrations lower than 0.8 M) [Tang 2000]
Inhibitors (-) in Triticum aestivum: Ca2+ (at high concentration depending on the concentration of Mg2+) [Tang 2000]; K+ [Tang 2000]; NH4+ [Tang 2000]; Zn2+ (the enzyme activity is completely inhibited at concentrations higher than 1 mM in presence of 10 mM Mg2+) [Tang 2000]
Ki in Triticum aestivum: 1 mM for Ca2+ (pH 8.8, 25°C, the recombinant enzyme in presence of 2 mM Mg2+) [Tang 2000]; 2.5 mM for Ca2+ (pH 8.8, 25°C, the recombinant enzyme in presence of 10 mM Mg2+) [Tang 2000]
KM in Triticum aestivum: 0.121 mM for D-fructose 1,6-bisphosphate (pH 8.8, 25°C, recombinant enzyme) [Tang 2000]
kcat in Triticum aestivum: 22.9 s-1 for D-fructose 1,6-bisphosphate (pH 8.8, 25°C, recombinant enzyme) [Tang 2000]
Specific activity in Triticum aestivum: 8.8 µmol/min/mg (the recombinant enzyme) [Tang 2000]
Localisation in Triticum aestivum: chloroplast [Tang 2000]
Subunits in Triticum aestivum: monomer (1 * 38900, SDS-PAGE, recombinant enzyme) [Tang 2000]
Molecular weight in Triticum aestivum: 38900 Da (recombinant enzyme) [Tang 2000]
Thermal stability in Triticum aestivum: 50 °C (the recombinant enzyme is stable) [Tang 2000]; 60 °C (10% loss of activity) [Tang 2000]; 70 °C (40% loss of activity) [Tang 2000]
Cloning in Triticum aestivum: expression in Escherichia coli [Tang 2000]
Purification in Triticum aestivum: the recombinant enzyme [Tang 2000]

Protein in Bothriocephalus scorpii: parasitizing in pyloric appendages of the goby Myoxocephalus brandti [Burenina 2010]
Natural substrates and products in Bothriocephalus scorpii: D-fructose 1,6-bisphosphate + H2O -> D-fructose 6-phosphate + phosphate [Burenina 2010]
Metals and ions in Bothriocephalus scorpii: K+ (inhibitory in the cytosol, activating in mitochondria and microsomes, depedent on the presence of Mg2+ or Mn2+, overview) [Burenina 2010]; Mg2+ (required at different concentrations in the different subcellular fractions, overview) [Burenina 2010]; Mn2+ (required at different concentrations in the different subcellular fractions, overview) [Burenina 2010]; NH4+ (activates) [Burenina 2010]
Activators (+) in Bothriocephalus scorpii: 4-chloromercuribenzoate (activates in presence of Mg2+, inhibits in presence of Mn2+) [Burenina 2010]; DTT (activates in presence of Mg2+, inhibits in presence of Mn2+) [Burenina 2010]
Inhibitors (-) in Bothriocephalus scorpii: ADP [Burenina 2010]; AMP [Burenina 2010]; ATP [Burenina 2010]; citrate [Burenina 2010]; Cu2+ [Burenina 2010]; EDTA [Burenina 2010]; K+ (inhibitory in the cytosol, activating in mitochondria and microsomes, depedent on the presence of Mg2+ or Mn2+, overview) [Burenina 2010]; Li+ [Burenina 2010]; Na+ [Burenina 2010]; NaF [Burenina 2010]; NH4+ [Burenina 2010]; Zn2+ [Burenina 2010]
Function in Bothriocephalus scorpii: metabolism (fructose bisphosphatase is the key enzyme of gluconeogenesis) [Burenina 2010]
Localisation in Bothriocephalus scorpii: cytosol [Burenina 2010]; microsome [Burenina 2010]; mitochondrion [Burenina 2010]
Source tissue in Bothriocephalus scorpii: cestode [Burenina 2010]
pH optimum in Bothriocephalus scorpii: 8 [Burenina 2010]
Names used in Bothriocephalus scorpii: FBPase [Burenina 2010]; fructose bisphosphatase [Burenina 2010]

Protein in Scophthalmus maximus: T1W0T2 [Nie 2015]
Natural substrates and products in Scophthalmus maximus: D-fructose 1,6-bisphosphate + H2O -> D-fructose 6-phosphate + phosphate [Nie 2015]; D-fructose 1,6-bisphosphate + H2O -> D-fructose 6-phosphate + phosphate (one of the key enzymes in gluconeogenesis) [Nie 2015]
Function in Scophthalmus maximus: metabolism (the enzyme is part of the carbohydrate metabolism in the carnivorous fish species. Fructose-1,6-bisphosphatase (FBPase) plays a crucial role in glucose metabolism, together with glucokinase. Feeding with dietary carbohydrates causes no significant differences in FBPase activity and mRNA expression in the glucose as well as dextrin group, while both hepatic glucokinase activity and mRNA expression are highly induced in turbot. The increased hepatic glucokinase activity and gene expression indicates that the first step of glycolysis is activated in turbot by dietary carbohydrates) [Nie 2015]; metabolism (one of the key enzymes in gluconeogenesis) [Nie 2015]; physiological function (fructose-1,6-bisphosphatase (FBPase) plays a crucial role in glucose metabolism, together with glucokinase) [Nie 2015]
Expression in Scophthalmus maximus: no significant difference in FBPase mRNA levels between all dietary treatments, overview [Nie 2015]; up-regulated (activated by dietary carbohydrates) [Nie 2015]
Source tissue in Scophthalmus maximus: brain (low enzyme expression level) [Nie 2015]; brain (intermediate activity) [Nie 2015]; gill (very low enzyme expression level) [Nie 2015]; heart (low activity) [Nie 2015]; heart (very low enzyme expression level) [Nie 2015]; intestine (low activity) [Nie 2015]; intestine (low enzyme expression level) [Nie 2015]; kidney (low enzyme expression level) [Nie 2015]; kidney (intermediate activity) [Nie 2015]; liver (high enzyme expression level) [Nie 2015]; liver (the highest expression of glucokinase is found in liver, followed by muscle) [Nie 2015]; expression of FBPase is higher in liver than heart and gill, tissue distribution of FBPase mRNA, overview [Nie 2015]; muscle (dorsal white muscle, moderate enzyme expression level) [Nie 2015]; muscle (the highest expression of glucokinase is found in liver, followed by muscle) [Nie 2015]
Temperature optimum in Scophthalmus maximus: 60 °C (annealing temperature) [Nie 2015]
Cloning in Scophthalmus maximus: cloned by rapid amplification of cDNA end technique [Nie 2015]; gene SMAX5B_013904, enzyme is cloned from liver, DNA and amino acid sequence determination and analysis, sequence comparisons and phylogenetic analysis, quantitative RT-PCR enzyme expression analysis [Nie 2015]
Names used in Scophthalmus maximus: FBPase [Nie 2015]; fructose-1,6-bisphosphatase [Nie 2015]; SMAX5B_013904 [Nie 2015]

Protein in Bombus terrestris: studied in [Storey 1982, Storey 1978]
Natural substrates and products in Bombus terrestris: D-fructose 1,6-diphosphate + H2O -> ? (the enzyme is involved in the futile cycling of fructose 6-phosphate and fructose 1,6-diphosphate in flight muscle, the net result of which is the hydrolysis of ATP) [Storey 1982]
Substrates and products in Bombus terrestris: D-fructose 1,6-diphosphate + H2O -> D-fructose 6-phosphate + phosphate [Storey 1982, Storey 1978]
Metals and ions in Bombus terrestris: Mg2+ (Km: 0.2 mM) [Storey 1982, Storey 1978]; Mg2+ (activates) [Storey 1982]; Mn2+ (activates) [Storey 1982]; Mn2+ (Km: 0.03 mM) [Storey 1982]; Mg2+ (divalent cation required. Mn2+ or Mg2+) [Storey 1978]; Mn2+ (divalent cation required. Mn2+ or Mg2+) [Storey 1978]; Mn2+ (Km: 0.025 mM) [Storey 1978]
Activators (+) in Bombus terrestris: oleate (activates) [Storey 1982, Storey 1978]; linoleate (weak activation) [Storey 1978]; phosphate (weak activation) [Storey 1978]
Inhibitors (-) in Bombus terrestris: AMP (no inhibition) [Storey 1982]; Ca2+ (inhibition is potentiated by Li+) [Storey 1982, Storey 1978]; Cu2+ [Storey 1978]; Zn2+ [Storey 1978]
KM in Bombus terrestris: 0.008 mM for fructose 1,6-diphosphate (activated by Mn2+) [Storey 1982]; 0.011 mM for fructose 1,6-diphosphate (activated by Mg2+) [Storey 1982]; 0.003 mM for fructose 1,6-diphosphate (activated by Mg2+ or Mn2+, at 9°C) [Storey 1978]; 0.004 mM for fructose 1,6-diphosphate (activated by Mg2+, at 17°C) [Storey 1978]; 0.005 mM for fructose 1,6-diphosphate (activated by Mg2+, at 22°C or activated by Mn2+ at 17°C) [Storey 1978]; 0.008 mM for fructose 1,6-diphosphate (activated by Mn2+ at 35°C or at 22°C) [Storey 1978]; 0.01 mM for fructose 1,6-diphosphate (activated by Mg2+, at 27°C or activated by Mn2+ at 31°C) [Storey 1978]; 0.011 mM for fructose 1,6-diphosphate (activated by Mg2+, at 31°C or at 35°C) [Storey 1978]
Source tissue in Bombus terrestris: muscle (flight muscle) [Storey 1982, Storey 1978]
Molecular weight in Bombus terrestris: 142000 Da [Storey 1982]

References:
[Storey 1982] Storey, K.B. Fructose-1,6-bisphosphatase from bumblebee flight muscle (1982), Methods Enzymol., 90, 366-371.
[Fujita 1979] Fujita, Y.; Freese, E. Purification and properties of fructose-1,6-bisphosphatase of Bacillus subtilis (1979), J. Biol. Chem., 254, 5340-5349.
[Storey 1978] Storey, K.B. Purification and properties of fructose diphosphatase from bumblebee flight muscle. Role of the enzyme in control of substrate cycling (1978), Biochim. Biophys. Acta, 523, 443-453.
[Reichert 2003] Reichert, A.; Dennes, A.; Vetter, S.; Scheibe, R. Chloroplast fructose 1,6-bisphosphatase with changed redox modulation: comparison of the Galdieria enzyme with cysteine mutants from spinach (2003), Biochim. Biophys. Acta, 1645, 212-217.
[Tang 2000] Tang, G.L.; Wang, Y.F.; Bao, J.S.; Chen, H.B. Overexpression in Escherichia coli and characterization of the chloroplast fructose-1,6-bisphosphatase from wheat (2000), Protein Expr. Purif., 19, 411-418.
[Nishimasu 2004] Nishimasu, H.; Fushinobu, S.; Shoun, H.; Wakagi, T. The first crystal structure of the novel class of fructose-1,6-bisphosphatase present in thermophilic archaea (2004), Structure, 12, 949-959.
[Dougherty 2006] Dougherty, M.J.; Boyd, J.M.; Downs, D.M. Inhibition of fructose-1,6-bisphosphatase by aminoimidazole carboxamide ribotide prevents growth of Salmonella enterica purH mutants on glycerol (2006), J. Biol. Chem., 281, 33892-33899.
[Dai 2009] Dai, J.; Finci, L.; Zhang, C.; Lahiri, S.; Zhang, G.; Peisach, E.; Allen, K.N.; Dunaway-Mariano, D. Analysis of the structural determinants underlying discrimination between substrate and solvent in beta-phosphoglucomutase catalysis (2009), Biochemistry, 48, 1984-1995.
[Tsukada 2010] Tsukada, T.; Tamaki, K.; Tanaka, J.; Takagi, T.; Yoshida, T.; Okuno, A.; Shiiki, T.; Takahashi, M.; Nishi, T. A prodrug approach towards the development of tricyclic-based FBPase inhibitors (2010), Bioorg. Med. Chem. Lett., 20, 2938-2941.
[Burenina 2010] Burenina, E. Fructose bisphosphatase of cestodes of Bothriocephalus scorpii (2010), J. Evol. Biochem. Physiol., 46, 153-162.
[Fushinobu 2011] Fushinobu, S.; Nishimasu, H.; Hattori, D.; Song, H.J.; Wakagi, T. Structural basis for the bifunctionality of fructose-1,6-bisphosphate aldolase/phosphatase (2011), Nature, 478, 538-541.
[Stolzenberger 2013] Stolzenberger, J.; Lindner, S.N.; Persicke, M.; Brautaset, T.; Wendisch, V.F. Characterization of fructose 1,6-bisphosphatase and sedoheptulose 1,7-bisphosphatase from the facultative ribulose monophosphate cycle methylotroph Bacillus methanolicus (2013), J. Bacteriol., 195, 5112-5122.
[Hou 2014] Hou, Q.; Sheng, X.; Liu, Y. QM/MM studies of the mechanism of unusual bifunctional fructose-1,6-bisphosphate aldolase/phosphatase (2014), Phys. Chem. Chem. Phys., 16, 11366-11373 .
[Nie 2015] Nie, Q.; Miao, H.; Miao, S.; Zhou, H.; Zhang, Y.; Zhang, W.; Mai, K. Effects of dietary glucose and dextrin on activity and gene expression of glucokinase and fructose-1,6-bisphosphatase in liver of turbot Scophthalmus maximus (2015), Fish Physiol. Biochem., 41, 819-832 .